Organism: Rhodopseudomonas palustris (strain BisB18)

Member: NADPH-dependent 7-cyano-7-deazaguanine reductase, gene queF (RPC_2482), UniProt Q215A3, EC 1.7.1.13
  7-aminomethyl-7-carbaguanine + 2 NADP(+) = 7-cyano-7-carbaguanine + 2 NADPH + 3 H(+) [RHEA:13409]
  Location: Cytoplasm
  Evidence for the pathway: by sequence model

Pathway: tRNA-queuosine biosynthesis (trna modification) in Rhodopseudomonas palustris (strain BisB18).
